Curated chemical-gene interactions, Comparative Toxicogenomics Database (part 2 of 2)
Organism: Homo sapiens

- the compound results in increased apoptotic chromosome condensation, in Aorta, Myocytes, Smooth Muscle, Cell Line (PMID 35905885)
- Acetylcysteine inhibits the reaction [the compound results in increased apoptotic process], in HEK293 Cells (PMID 17369605)
- the compound results in increased apoptotic process, in Liver, Cell Line (PMID 16624733)
- the compound results in increased apoptotic process, in HEK293 Cells (PMID 17369605, 20421190)
- the compound results in increased apoptotic process, in T-Lymphocytes (PMID 15369846)
- the compound results in increased apoptotic process, in B-Lymphocytes (PMID 15369846)
- the compound results in increased apoptotic process, in Aorta, Myocytes, Smooth Muscle, Cell Line (PMID 35905885)
- the compound results in increased apoptotic process, in Hepatocytes, Cell Line (PMID 36435412)
- Cyclosporine inhibits the reaction [the compound results in increased apoptotic process], in HEK293 Cells (PMID 17369605)
- pifithrin inhibits the reaction [the compound results in increased apoptotic process], in HEK293 Cells (PMID 20421190)
- pyrazolanthrone inhibits the reaction [the compound results in increased apoptotic process], in HEK293 Cells (PMID 17369605)
- Rifampin inhibits the reaction [the compound results in increased apoptotic process], in HEK293 Cells (PMID 17369605)
- SB 203580 inhibits the reaction [the compound results in increased apoptotic process], in HEK293 Cells (PMID 17369605)
- Sulfobromophthalein inhibits the reaction [the compound results in increased apoptotic process], in HEK293 Cells (PMID 17369605)
- U 0126 inhibits the reaction [the compound results in increased apoptotic process], in HEK293 Cells (PMID 17369605)
- 2-tert-butylhydroquinone inhibits the reaction [the compound results in decreased cell chemotaxis], in Human Umbilical Vein Endothelial Cells (PMID 36206955)
- the compound results in decreased cell chemotaxis, in Human Umbilical Vein Endothelial Cells (PMID 36206955)
- the compound results in increased cell death, in Brain, Astrocytes, Cells, Cultured (PMID 27796937)
- [the compound results in increased lactate dehydrogenase activity] which results in increased cell death, in Brain, Astrocytes, Cells, Cultured, Extracellular Space (PMID 27796937)
- Thioctic Acid inhibits the reaction [the compound results in increased cell death], in Brain, Astrocytes, Cells, Cultured (PMID 27796937)
- Thioctic Acid inhibits the reaction [[the compound results in increased lactate dehydrogenase activity] which results in increased cell death], in Brain, Astrocytes, Cells, Cultured, Extracellular Space (PMID 27796937)
- the compound results in decreased cell migration, in Aorta, Myocytes, Smooth Muscle, Cell Line (PMID 35905885)
- the compound results in increased cell migration, in HT29 Cells (PMID 27856280)
- the compound results in increased cell migration, in Colon, Cell Line, Tumor (PMID 27856280)
- the compound results in increased cell migration, in Liver, Cell Line (PMID 30940545)
- GCLC protein inhibits the reaction [the compound results in increased cell migration], in Liver, Cell Line (PMID 30940545)
- SMAD2 protein affects the reaction [the compound results in increased cell migration], in HT29 Cells (PMID 27856280)
- SMAD2 protein affects the reaction [the compound results in increased cell migration], in Colon, Cell Line, Tumor (PMID 27856280)
- 2-(4-morpholinyl)-8-phenyl-4H-1-benzopyran-4-one inhibits the reaction [the compound results in increased cell population proliferation], in Liver, Cell Line (PMID 26506538)
- the compound results in decreased cell population proliferation, in T-Lymphocytes (PMID 15369846)
- the compound results in decreased cell population proliferation, in B-Lymphocytes (PMID 15369846)
- the compound results in decreased cell population proliferation, in Hepatocytes (PMID 25456266)
- the compound results in increased cell population proliferation, in Liver, Cell Line (PMID 26506538)
- the compound affects cellular calcium ion homeostasis, in Brain, Astrocytes, Cells, Cultured, Intracellular Space (PMID 27796937)
- Thioctic Acid inhibits the reaction [the compound affects cellular calcium ion homeostasis], in Brain, Astrocytes, Cells, Cultured, Intracellular Space (PMID 27796937)
- the compound results in decreased cellular metabolic process, in Hep G2 Cells (PMID 32061150)
- the compound results in decreased cellular metabolic process, in Liver, Cell Line, Tumor (PMID 32061150)
- the compound results in decreased cellular metabolic process, in Brain, Astrocytes, Cells, Cultured (PMID 27796937)
- the compound results in decreased cellular metabolic process, in Aorta, Myocytes, Smooth Muscle, Cell Line (PMID 35905885)
- the compound results in decreased cellular metabolic process, in Hepatocytes, Cell Line (PMID 36435412)
- the compound results in increased cellular metabolic process, in Biliary Tract, Epithelial Cells, Cells, Cultured (PMID 33474710)
- NFE2L2 protein affects the reaction [Thioctic Acid inhibits the reaction [the compound results in decreased cellular metabolic process]], in Hep G2 Cells (PMID 32061150)
- NFE2L2 protein affects the reaction [Thioctic Acid inhibits the reaction [the compound results in decreased cellular metabolic process]], in Liver, Cell Line, Tumor (PMID 32061150)
- Thioctic Acid inhibits the reaction [the compound results in decreased cellular metabolic process], in Hep G2 Cells (PMID 32061150)
- Thioctic Acid inhibits the reaction [the compound results in decreased cellular metabolic process], in Liver, Cell Line, Tumor (PMID 32061150)
- Thioctic Acid inhibits the reaction [the compound results in decreased cellular metabolic process], in Brain, Astrocytes, Cells, Cultured (PMID 27796937)
- the compound results in increased cellular response to DNA damage stimulus, in Liver, Cell Line (PMID 30940545)
- [the compound results in increased cellular response to DNA damage stimulus] which results in increased abundance of 8-Hydroxy-2'-Deoxyguanosine, in Liver, Cell Line (PMID 30940545)
- GCLC protein inhibits the reaction [the compound results in increased cellular response to DNA damage stimulus], in Liver, Cell Line (PMID 30940545)
- GCLC protein inhibits the reaction [[the compound results in increased cellular response to DNA damage stimulus] which results in increased abundance of 8-Hydroxy-2'-Deoxyguanosine], in Liver, Cell Line (PMID 30940545)
- [the compound co-treated with Cytarabine co-treated with Hydroxyurea] results in increased DNA catabolic process, in Hep G2 Cells (PMID 12467660)
- the compound results in increased DNA catabolic process, in Hep G2 Cells (PMID 12467660)
- Dimethyl Sulfoxide inhibits the reaction [the compound results in increased DNA catabolic process], in Hep G2 Cells (PMID 12467660)
- BLK protein inhibits the reaction [the compound results in decreased double-strand break repair via homologous recombination], in Hepatocytes, Cell Line (PMID 36435412)
- the compound results in decreased double-strand break repair via homologous recombination, in Hepatocytes, Cell Line (PMID 36435412)
- [the compound affects mitotic cell cycle process] which results in decreased G0 to G1 transition, in Aorta, Myocytes, Smooth Muscle, Cell Line (PMID 35905885)
- [the compound affects mitotic cell cycle process] which results in decreased G2/M transition of mitotic cell cycle, in Aorta, Myocytes, Smooth Muscle, Cell Line (PMID 35905885)
- the compound results in decreased glutamate-cysteine ligase activity, in Liver, Cell Line (PMID 30940545)
- GCLC protein inhibits the reaction [the compound results in decreased glutamate-cysteine ligase activity], in Liver, Cell Line (PMID 30940545)
- the compound results in decreased glutathione biosynthetic process, in Liver, Cell Line (PMID 30940545)
- GCLC protein inhibits the reaction [the compound results in decreased glutathione biosynthetic process], in Liver, Cell Line (PMID 30940545)
- the compound affects glutathione metabolic process, in Hep G2 Cells (PMID 32061150)
- the compound affects glutathione metabolic process, in Liver, Cell Line, Tumor (PMID 32061150)
- [the compound affects glutathione metabolic process] which results in decreased abundance of Glutathione, in Hep G2 Cells (PMID 32061150)
- [the compound affects glutathione metabolic process] which results in decreased abundance of Glutathione, in Liver, Cell Line, Tumor (PMID 32061150)
- NFE2L2 protein affects the reaction [Thioctic Acid inhibits the reaction [[the compound affects glutathione metabolic process] which results in decreased abundance of Glutathione]], in Hep G2 Cells (PMID 32061150)
- NFE2L2 protein affects the reaction [Thioctic Acid inhibits the reaction [[the compound affects glutathione metabolic process] which results in decreased abundance of Glutathione]], in Liver, Cell Line, Tumor (PMID 32061150)
- Thioctic Acid inhibits the reaction [[the compound affects glutathione metabolic process] which results in decreased abundance of Glutathione], in Hep G2 Cells (PMID 32061150)
- Thioctic Acid inhibits the reaction [[the compound affects glutathione metabolic process] which results in decreased abundance of Glutathione], in Liver, Cell Line, Tumor (PMID 32061150)
- the compound results in decreased glutathione peroxidase activity, in Aorta, Myocytes, Smooth Muscle, Cell Line (PMID 35905885)
- the compound results in decreased glutathione transferase activity, in Liver, Cell Line (PMID 30940545)
- GCLC protein inhibits the reaction [the compound results in decreased glutathione transferase activity], in Liver, Cell Line (PMID 30940545)
- the compound results in increased lactate dehydrogenase activity, in Brain, Astrocytes, Cells, Cultured, Extracellular Space (PMID 27796937)
- Thioctic Acid inhibits the reaction [the compound results in increased lactate dehydrogenase activity], in Brain, Astrocytes, Cells, Cultured, Extracellular Space (PMID 27796937)
- the compound affects lipid catabolic process, in Hep G2 Cells (PMID 32061150)
- the compound affects lipid catabolic process, in Liver, Cell Line, Tumor (PMID 32061150)
- [the compound affects lipid catabolic process] which results in increased abundance of Malondialdehyde, in Hep G2 Cells (PMID 32061150)
- [the compound affects lipid catabolic process] which results in increased abundance of Malondialdehyde, in Liver, Cell Line, Tumor (PMID 32061150)
- the compound results in increased lipid catabolic process, in Liver, Cell Line (PMID 30940545)
- GCLC protein inhibits the reaction [the compound results in increased lipid catabolic process], in Liver, Cell Line (PMID 30940545)
- Thioctic Acid inhibits the reaction [[the compound affects lipid catabolic process] which results in increased abundance of Malondialdehyde], in Hep G2 Cells (PMID 32061150)
- Thioctic Acid inhibits the reaction [[the compound affects lipid catabolic process] which results in increased abundance of Malondialdehyde], in Liver, Cell Line, Tumor (PMID 32061150)
- the compound results in increased lipid oxidation, in Aorta, Myocytes, Smooth Muscle, Cell Line (PMID 35905885)
- [the compound results in increased lipid oxidation] which results in increased abundance of Malondialdehyde, in Aorta, Myocytes, Smooth Muscle, Cell Line (PMID 35905885)
- the compound results in increased macrophage activation, in THP-1 Cells (PMID 33474710)
- the compound results in increased macrophage migration, in THP-1 Cells (PMID 33474710)
- the compound results in increased MAPK cascade, in HEK293 Cells (PMID 17369605)
- the compound affects microtubule cytoskeleton organization, in Lung, Cell Line, Tumor (PMID 27352821)
- the compound affects microtubule cytoskeleton organization, in Hepatocytes, Cell Line (PMID 29984889)
- IGBP1 protein inhibits the reaction [the compound affects microtubule cytoskeleton organization], in Hepatocytes, Cell Line (PMID 29984889)
- the compound results in increased microtubule depolymerization, in Lung, Cell Line, Tumor (PMID 27352821)
- the compound affects mitotic cell cycle process, in Aorta, Myocytes, Smooth Muscle, Cell Line (PMID 35905885)
- [the compound affects mitotic cell cycle process] which results in increased mitotic S phase, in Aorta, Myocytes, Smooth Muscle, Cell Line (PMID 35905885)
- [the compound co-treated with Oxygen deficiency] results in increased negative regulation of cell population proliferation, in Hep G2 Cells (PMID 22539157)
- the compound results in increased negative regulation of microtubule polymerization, in Larynx, Epithelial Cells, Cell Line, Tumor (PMID 27393157)
- the compound results in increased negative regulation of peptidyl-serine dephosphorylation, in Neural Stem Cells, Cell Line, Tumor (PMID 34432352)
- [the compound results in increased negative regulation of peptidyl-serine dephosphorylation] which results in increased phosphorylation of MAPT protein, in Neural Stem Cells, Cell Line, Tumor (PMID 34432352)
- Metformin inhibits the reaction [the compound results in increased negative regulation of peptidyl-serine dephosphorylation], in Neural Stem Cells, Cell Line, Tumor (PMID 34432352)
- Metformin inhibits the reaction [[the compound results in increased negative regulation of peptidyl-serine dephosphorylation] which results in increased phosphorylation of MAPT protein], in Neural Stem Cells, Cell Line, Tumor (PMID 34432352)
- the compound results in increased negative regulation of phosphoprotein phosphatase activity, in Larynx, Epithelial Cells, Cell Line, Tumor (PMID 27393157)
- the compound results in increased negative regulation of phosphoprotein phosphatase activity, in Neural Stem Cells, Cell Line, Tumor (PMID 34432352)
- [IGBP1 protein results in increased susceptibility to the compound] which results in increased negative regulation of phosphoprotein phosphatase activity, in Hepatocytes, Cell Line (PMID 29984889)
- Metformin inhibits the reaction [the compound results in increased negative regulation of phosphoprotein phosphatase activity], in Neural Stem Cells, Cell Line, Tumor (PMID 34432352)
- the compound results in decreased phosphoprotein phosphatase activity, in Liver, Cell Line, Transformed (PMID 32073747)
- the compound results in increased positive regulation of actin cytoskeleton reorganization, in Larynx, Epithelial Cells, Cell Line, Tumor (PMID 27393157)
- the compound results in increased positive regulation of cell migration, in Larynx, Epithelial Cells, Cell Line, Tumor (PMID 27393157)
- the compound results in increased positive regulation of cell population proliferation, in Hep G2 Cells (PMID 22539157)
- the compound results in decreased positive regulation of mitochondrial membrane potential, in Hep G2 Cells (PMID 22539157)
- Oxygen deficiency promotes the reaction [the compound results in decreased positive regulation of mitochondrial membrane potential], in Hep G2 Cells (PMID 22539157)
- the compound results in increased positive regulation of p38MAPK cascade, in Larynx, Epithelial Cells, Cell Line, Tumor (PMID 27393157)
- [IGBP1 protein results in increased susceptibility to the compound] which results in increased positive regulation of p38MAPK cascade, in Hepatocytes, Cell Line (PMID 29984889)
- [the compound results in increased positive regulation of reactive oxygen species biosynthetic process] which results in increased abundance of Reactive Oxygen Species, in Neutrophils, Cells, Cultured (PMID 18405933)
- [the compound co-treated with Oxygen deficiency] results in increased positive regulation of superoxide dismutase activity, in Hep G2 Cells (PMID 22539157)
- BLK protein inhibits the reaction [[the compound affects protein localization to nucleus] which results in increased import of CGAS protein], in Hepatocytes, Cell Line (PMID 36435412)
- the compound affects protein localization to nucleus, in Hepatocytes, Cell Line (PMID 36435412)
- [the compound affects protein localization to nucleus] which results in increased import of CGAS protein, in Hepatocytes, Cell Line (PMID 36435412)
- the compound results in decreased protein serine/threonine phosphatase activity, in Liver, Cell Line (PMID 26506538, 30940545)
- GCLC protein inhibits the reaction [the compound results in decreased protein serine/threonine phosphatase activity], in Liver, Cell Line (PMID 30940545)
- the compound affects reactive oxygen species metabolic process, in Hep G2 Cells (PMID 32061150)
- the compound affects reactive oxygen species metabolic process, in Liver, Cell Line, Tumor (PMID 32061150)
- the compound affects reactive oxygen species metabolic process, in Brain, Astrocytes, Cells, Cultured (PMID 27796937)
- the compound affects reactive oxygen species metabolic process, in Aorta, Myocytes, Smooth Muscle, Cell Line, Intracellular Space (PMID 35905885)
- [the compound affects reactive oxygen species metabolic process] which results in increased abundance of Reactive Oxygen Species, in Hep G2 Cells (PMID 32061150)
- [the compound affects reactive oxygen species metabolic process] which results in increased abundance of Reactive Oxygen Species, in Liver, Cell Line, Tumor (PMID 32061150)
- [the compound affects reactive oxygen species metabolic process] which results in increased abundance of Reactive Oxygen Species, in Brain, Astrocytes, Cells, Cultured (PMID 27796937)
- [the compound affects reactive oxygen species metabolic process] which results in increased abundance of Reactive Oxygen Species, in Aorta, Myocytes, Smooth Muscle, Cell Line, Intracellular Space (PMID 35905885)
- Thioctic Acid inhibits the reaction [[the compound affects reactive oxygen species metabolic process] which results in increased abundance of Reactive Oxygen Species], in Hep G2 Cells (PMID 32061150)
- Thioctic Acid inhibits the reaction [[the compound affects reactive oxygen species metabolic process] which results in increased abundance of Reactive Oxygen Species], in Liver, Cell Line, Tumor (PMID 32061150)
- Thioctic Acid inhibits the reaction [[the compound affects reactive oxygen species metabolic process] which results in increased abundance of Reactive Oxygen Species], in Brain, Astrocytes, Cells, Cultured (PMID 27796937)
- the compound affects regulation of mitochondrial membrane potential, in Aorta, Myocytes, Smooth Muscle, Cell Line, Mitochondria (PMID 35905885)
- the compound affects regulation of phosphoprotein phosphatase activity, in Liver, Cell Line (PMID 23436320)
- the compound affects regulation of phosphoprotein phosphatase activity, in Lung, Cell Line, Tumor (PMID 27352821)
- the compound results in decreased superoxide dismutase activity, in Liver, Cell Line (PMID 30940545)
- the compound results in decreased superoxide dismutase activity, in Hep G2 Cells (PMID 32061150)
- the compound results in decreased superoxide dismutase activity, in Liver, Cell Line, Tumor (PMID 32061150)
- the compound results in decreased superoxide dismutase activity, in Aorta, Myocytes, Smooth Muscle, Cell Line (PMID 35905885)
- GCLC protein inhibits the reaction [the compound results in decreased superoxide dismutase activity], in Liver, Cell Line (PMID 30940545)
- Thioctic Acid inhibits the reaction [the compound results in decreased superoxide dismutase activity], in Liver, Cell Line, Tumor (PMID 32061150)
- Thioctic Acid inhibits the reaction [the compound results in increased superoxide dismutase activity], in Hep G2 Cells (PMID 32061150)
- 2-tert-butylhydroquinone inhibits the reaction [the compound results in decreased tube formation], in Human Umbilical Vein Endothelial Cells (PMID 36206955)
- the compound results in decreased tube formation, in Human Umbilical Vein Endothelial Cells (PMID 36206955)
- 2-tert-butylhydroquinone inhibits the reaction [the compound results in decreased wound healing, spreading of cells], in Human Umbilical Vein Endothelial Cells (PMID 36206955)
- the compound results in decreased wound healing, spreading of cells, in Human Umbilical Vein Endothelial Cells (PMID 36206955)

Compound: cyanoginosin LR (MeSH C057862)
